iAM_Pk459: N-Glycan biosynthesis
Organism: Plasmodium knowlesi strain H
1 reaction and 1 gene.
The model file names no subsystems; reactions are grouped by the subsystem or pathway that their identifiers have in BiGG, VMH, KEGG or MetaCyc, so a group may be only a fragment of its pathway.

1. Trans,trans,cis-geranylgeranyl diphosphate synthase (FT), EC 2.5.1.-
   Farnesyl diphosphate + Isopentenyl diphosphate → Diphosphate + Trans,trans,cis-Geranylgeranyl diphosphate  (cytosol)
   Genes: PKNH_0945300